G00008 (cpd29766) in ModelSEED biochemistry

Formed in:
- Dolichyl beta-D-glucosyl phosphate + G10599 <=> Dolichyl phosphate + G00008 (rxn31308, EC 2.4.1.-)
Consumed in:
- Protein asparagine + G00008 <=> Dolichyl diphosphate + G00009 (rxn31288, EC 2.4.1.119)